Cefoselis sulfate (JAN)
KEGG drug D02232
Also called: FK 037; Winsef (TN)

Properties
Formula: C19H22N8O6S2. H2SO4
Exact mass: 620.0778
Mol weight: 620.64

Efficacy
Antibacterial, Cell wall biosynthesis inhibitor

Targets
penicillin binding protein

Pathways of the targets
Peptidoglycan biosynthesis (ko00550)

Interactions
Drug interaction

Class
Antibacterial
DG01710  beta-Lactam antibiotic
DG01714  Cephalosporin skeleton group
DG01488  Cephem
DG01804  Oxyimino beta-lactam

Classification
Drug groups > Antibacterial > DG01710  beta-Lactam antibiotic > DG01714  Cephalosporin skeleton group > DG01488  Cephem > DG01206  Cefoselis
Drug groups > Antibacterial > DG01804  Oxyimino beta-lactam > DG01206  Cefoselis
Antimicrobials > Antibacterials > Cell wall biosynthesis inhibitor, beta-lactam > Other cephalosporin

Comment
Semisynthetic cephalosporin: broad spectrum cephalosporin
Chemical structure group: DG01206

Cross-references
CAS: 122841-12-7
PubChem: 7849291
ChEBI: 34616
LigandBox: D02232
NIKKAJI: J535.100F
